L-arginine degradation via ADI pathway in Halobacterium salinarum (strain ATCC 700922 / JCM 11081 / NRC-1) (Halobacterium halobium)

Class: Amino-acid degradation

Sub-pathway: carbamoyl phosphate from L-arginine
Step 2 of 2: Ornithine carbamoyltransferase, catabolic, gene arcB (VNG_6315G), UniProt Q48296, EC 2.1.3.3
  carbamoyl phosphate + L-ornithine = L-citrulline + phosphate + H(+) [RHEA:19513]
  Regulation: Arginine lead to a slight activation. Inhibited by all nucleotide phosphates.
  Location: Cytoplasm
  Function: Reversibly catalyzes the transfer of the carbamoyl group from carbamoyl phosphate (CP) to the N(epsilon) atom of ornithine (ORN) to produce L-citrulline.
